Reaction: 9,10-12,13-Diepoxyoctadecanoate (MNXM15096) + 2 NADP(+) (MNXM5) + H2O (WATER) = O2 (MNXM735438) + 2 NADPH (MNXM738702) + (12R,13S)-epoxy-(9Z)-octadecenoate (MNXM91839)
Not balanced or not checked.

The same reaction in each source database:
- ModelSEED: 2 NADPH + O2 + Vernolic acid = H2O + 2 NADP + 9,10-12,13-Diepoxyoctadecanoate

Names: RXN-12136.c; RXN-12136.v

Source identifiers: ModelSEED rxn22452, ModelSEED rxn22453
MetaNetX MNXR176280
